3-(4-pyridyl)-1H-indole (part 1 of 2)
Homo sapiens, Comparative Toxicogenomics Database, MeSH C569798

Interactions in context:
- [4-(2-(5,6,7,8-tetrahydro-5,5,8,8-tetramethyl-2-naphthalenyl)-1-propenyl)benzoic acid co-treated with Chir 99021 co-treated with 3-(4-pyridyl)-1H-indole co-treated with Hydrocortisone co-treated with EGF protein co-treated with FGF9 protein] results in increased expression of A2M mRNA (PMID 34480604)
- [4-(2-(5,6,7,8-tetrahydro-5,5,8,8-tetramethyl-2-naphthalenyl)-1-propenyl)benzoic acid co-treated with Chir 99021 co-treated with 3-(4-pyridyl)-1H-indole co-treated with Hydrocortisone co-treated with EGF protein co-treated with FGF9 protein] results in decreased expression of ABCC1 mRNA (PMID 34480604)
- [4-(2-(5,6,7,8-tetrahydro-5,5,8,8-tetramethyl-2-naphthalenyl)-1-propenyl)benzoic acid co-treated with Chir 99021 co-treated with 3-(4-pyridyl)-1H-indole co-treated with Hydrocortisone co-treated with EGF protein co-treated with FGF9 protein] results in increased expression of ACSL5 mRNA (PMID 34480604)
- [4-(2-(5,6,7,8-tetrahydro-5,5,8,8-tetramethyl-2-naphthalenyl)-1-propenyl)benzoic acid co-treated with Chir 99021 co-treated with 3-(4-pyridyl)-1H-indole co-treated with Hydrocortisone co-treated with EGF protein co-treated with FGF9 protein] results in decreased expression of ACTN2 mRNA (PMID 34480604)
- [4-(2-(5,6,7,8-tetrahydro-5,5,8,8-tetramethyl-2-naphthalenyl)-1-propenyl)benzoic acid co-treated with Chir 99021 co-treated with 3-(4-pyridyl)-1H-indole co-treated with Hydrocortisone co-treated with EGF protein co-treated with FGF9 protein] results in decreased expression of AFP mRNA (PMID 34480604)
- [4-(2-(5,6,7,8-tetrahydro-5,5,8,8-tetramethyl-2-naphthalenyl)-1-propenyl)benzoic acid co-treated with Chir 99021 co-treated with 3-(4-pyridyl)-1H-indole co-treated with Hydrocortisone co-treated with EGF protein co-treated with FGF9 protein] results in decreased expression of ALB mRNA (PMID 34480604)
- [4-(2-(5,6,7,8-tetrahydro-5,5,8,8-tetramethyl-2-naphthalenyl)-1-propenyl)benzoic acid co-treated with Chir 99021 co-treated with 3-(4-pyridyl)-1H-indole co-treated with Hydrocortisone co-treated with EGF protein co-treated with FGF9 protein] results in decreased expression of ALDOA mRNA (PMID 34480604)
- [4-(2-(5,6,7,8-tetrahydro-5,5,8,8-tetramethyl-2-naphthalenyl)-1-propenyl)benzoic acid co-treated with Chir 99021 co-treated with 3-(4-pyridyl)-1H-indole co-treated with Hydrocortisone co-treated with EGF protein co-treated with FGF9 protein] results in increased expression of AMHR2 mRNA (PMID 34480604)
- [4-(2-(5,6,7,8-tetrahydro-5,5,8,8-tetramethyl-2-naphthalenyl)-1-propenyl)benzoic acid co-treated with Chir 99021 co-treated with 3-(4-pyridyl)-1H-indole co-treated with Hydrocortisone co-treated with EGF protein co-treated with FGF9 protein] results in increased expression of ANXA1 mRNA (PMID 34480604)
- [4-(2-(5,6,7,8-tetrahydro-5,5,8,8-tetramethyl-2-naphthalenyl)-1-propenyl)benzoic acid co-treated with Chir 99021 co-treated with 3-(4-pyridyl)-1H-indole co-treated with Hydrocortisone co-treated with EGF protein co-treated with FGF9 protein] results in decreased expression of APOA1 mRNA (PMID 34480604)
- [4-(2-(5,6,7,8-tetrahydro-5,5,8,8-tetramethyl-2-naphthalenyl)-1-propenyl)benzoic acid co-treated with Chir 99021 co-treated with 3-(4-pyridyl)-1H-indole co-treated with Hydrocortisone co-treated with EGF protein co-treated with FGF9 protein] results in increased expression of ASCL1 mRNA (PMID 34480604)
- [4-(2-(5,6,7,8-tetrahydro-5,5,8,8-tetramethyl-2-naphthalenyl)-1-propenyl)benzoic acid co-treated with Chir 99021 co-treated with 3-(4-pyridyl)-1H-indole co-treated with Hydrocortisone co-treated with EGF protein co-treated with FGF9 protein] results in increased expression of BMP5 mRNA (PMID 34480604)
- [4-(2-(5,6,7,8-tetrahydro-5,5,8,8-tetramethyl-2-naphthalenyl)-1-propenyl)benzoic acid co-treated with Chir 99021 co-treated with 3-(4-pyridyl)-1H-indole co-treated with Hydrocortisone co-treated with EGF protein co-treated with FGF9 protein] results in increased expression of CAMK2B mRNA (PMID 34480604)
- [4-(2-(5,6,7,8-tetrahydro-5,5,8,8-tetramethyl-2-naphthalenyl)-1-propenyl)benzoic acid co-treated with Chir 99021 co-treated with 3-(4-pyridyl)-1H-indole co-treated with Hydrocortisone co-treated with EGF protein co-treated with FGF9 protein] results in decreased expression of CDC20 mRNA (PMID 34480604)
- [4-(2-(5,6,7,8-tetrahydro-5,5,8,8-tetramethyl-2-naphthalenyl)-1-propenyl)benzoic acid co-treated with Chir 99021 co-treated with 3-(4-pyridyl)-1H-indole co-treated with Hydrocortisone co-treated with EGF protein co-treated with FGF9 protein] results in increased expression of CDH10 mRNA (PMID 34480604)
- [4-(2-(5,6,7,8-tetrahydro-5,5,8,8-tetramethyl-2-naphthalenyl)-1-propenyl)benzoic acid co-treated with Chir 99021 co-treated with 3-(4-pyridyl)-1H-indole co-treated with Hydrocortisone co-treated with EGF protein co-treated with FGF9 protein] results in increased expression of CEACAM6 mRNA (PMID 34480604)
- [4-(2-(5,6,7,8-tetrahydro-5,5,8,8-tetramethyl-2-naphthalenyl)-1-propenyl)benzoic acid co-treated with Chir 99021 co-treated with 3-(4-pyridyl)-1H-indole co-treated with Hydrocortisone co-treated with EGF protein co-treated with FGF9 protein] results in decreased expression of CIDEC mRNA (PMID 34480604)
- [4-(2-(5,6,7,8-tetrahydro-5,5,8,8-tetramethyl-2-naphthalenyl)-1-propenyl)benzoic acid co-treated with Chir 99021 co-treated with 3-(4-pyridyl)-1H-indole co-treated with Hydrocortisone co-treated with EGF protein co-treated with FGF9 protein] results in increased expression of COL3A1 mRNA (PMID 34480604)
- [4-(2-(5,6,7,8-tetrahydro-5,5,8,8-tetramethyl-2-naphthalenyl)-1-propenyl)benzoic acid co-treated with Chir 99021 co-treated with 3-(4-pyridyl)-1H-indole co-treated with Hydrocortisone co-treated with EGF protein co-treated with FGF9 protein] results in decreased expression of CRYAB mRNA (PMID 34480604)
- [4-(2-(5,6,7,8-tetrahydro-5,5,8,8-tetramethyl-2-naphthalenyl)-1-propenyl)benzoic acid co-treated with Chir 99021 co-treated with 3-(4-pyridyl)-1H-indole co-treated with Hydrocortisone co-treated with EGF protein co-treated with FGF9 protein] results in increased expression of CYP24A1 mRNA (PMID 34480604)
- [4-(2-(5,6,7,8-tetrahydro-5,5,8,8-tetramethyl-2-naphthalenyl)-1-propenyl)benzoic acid co-treated with Chir 99021 co-treated with 3-(4-pyridyl)-1H-indole co-treated with Hydrocortisone co-treated with EGF protein co-treated with FGF9 protein] results in increased expression of CYP26B1 mRNA (PMID 34480604)
- [4-(2-(5,6,7,8-tetrahydro-5,5,8,8-tetramethyl-2-naphthalenyl)-1-propenyl)benzoic acid co-treated with Chir 99021 co-treated with 3-(4-pyridyl)-1H-indole co-treated with Hydrocortisone co-treated with EGF protein co-treated with FGF9 protein] results in increased expression of CYP3A5 mRNA (PMID 34480604)
- [4-(2-(5,6,7,8-tetrahydro-5,5,8,8-tetramethyl-2-naphthalenyl)-1-propenyl)benzoic acid co-treated with Chir 99021 co-treated with 3-(4-pyridyl)-1H-indole co-treated with Hydrocortisone co-treated with EGF protein co-treated with FGF9 protein] results in increased expression of DCC mRNA (PMID 34480604)
- [4-(2-(5,6,7,8-tetrahydro-5,5,8,8-tetramethyl-2-naphthalenyl)-1-propenyl)benzoic acid co-treated with Chir 99021 co-treated with 3-(4-pyridyl)-1H-indole co-treated with Hydrocortisone co-treated with EGF protein co-treated with FGF9 protein] results in increased expression of DCN mRNA (PMID 34480604)
- [4-(2-(5,6,7,8-tetrahydro-5,5,8,8-tetramethyl-2-naphthalenyl)-1-propenyl)benzoic acid co-treated with Chir 99021 co-treated with 3-(4-pyridyl)-1H-indole co-treated with Hydrocortisone co-treated with EGF protein co-treated with FGF9 protein] results in increased expression of DCX mRNA (PMID 34480604)
- [4-(2-(5,6,7,8-tetrahydro-5,5,8,8-tetramethyl-2-naphthalenyl)-1-propenyl)benzoic acid co-treated with Chir 99021 co-treated with 3-(4-pyridyl)-1H-indole co-treated with Hydrocortisone co-treated with EGF protein co-treated with FGF9 protein] results in increased expression of DHRS9 mRNA (PMID 34480604)
- [4-(2-(5,6,7,8-tetrahydro-5,5,8,8-tetramethyl-2-naphthalenyl)-1-propenyl)benzoic acid co-treated with Chir 99021 co-treated with 3-(4-pyridyl)-1H-indole co-treated with Hydrocortisone co-treated with EGF protein co-treated with FGF9 protein] results in increased expression of DNAJB1 mRNA (PMID 34480604)
- [4-(2-(5,6,7,8-tetrahydro-5,5,8,8-tetramethyl-2-naphthalenyl)-1-propenyl)benzoic acid co-treated with Chir 99021 co-treated with 3-(4-pyridyl)-1H-indole co-treated with Hydrocortisone co-treated with EGF protein co-treated with FGF9 protein] results in increased expression of EBF1 mRNA (PMID 34480604)
- [4-(2-(5,6,7,8-tetrahydro-5,5,8,8-tetramethyl-2-naphthalenyl)-1-propenyl)benzoic acid co-treated with Chir 99021 co-treated with 3-(4-pyridyl)-1H-indole co-treated with Hydrocortisone co-treated with EGF protein co-treated with FGF9 protein] results in increased expression of EBF3 mRNA (PMID 34480604)
- [4-(2-(5,6,7,8-tetrahydro-5,5,8,8-tetramethyl-2-naphthalenyl)-1-propenyl)benzoic acid co-treated with Chir 99021 co-treated with 3-(4-pyridyl)-1H-indole co-treated with Hydrocortisone co-treated with EGF protein co-treated with FGF9 protein] results in decreased expression of ECSCR mRNA (PMID 34480604)
- [4-(2-(5,6,7,8-tetrahydro-5,5,8,8-tetramethyl-2-naphthalenyl)-1-propenyl)benzoic acid co-treated with Chir 99021 co-treated with 3-(4-pyridyl)-1H-indole co-treated with Hydrocortisone co-treated with EGF protein co-treated with FGF9 protein] results in decreased expression of EGLN3 mRNA (PMID 34480604)
- [4-(2-(5,6,7,8-tetrahydro-5,5,8,8-tetramethyl-2-naphthalenyl)-1-propenyl)benzoic acid co-treated with Chir 99021 co-treated with 3-(4-pyridyl)-1H-indole co-treated with Hydrocortisone co-treated with EGF protein co-treated with FGF9 protein] results in decreased expression of ELAVL3 mRNA (PMID 34480604)
- [4-(2-(5,6,7,8-tetrahydro-5,5,8,8-tetramethyl-2-naphthalenyl)-1-propenyl)benzoic acid co-treated with Chir 99021 co-treated with 3-(4-pyridyl)-1H-indole co-treated with Hydrocortisone co-treated with EGF protein co-treated with FGF9 protein] results in decreased expression of ELAVL4 mRNA (PMID 34480604)
- [4-(2-(5,6,7,8-tetrahydro-5,5,8,8-tetramethyl-2-naphthalenyl)-1-propenyl)benzoic acid co-treated with Chir 99021 co-treated with 3-(4-pyridyl)-1H-indole co-treated with Hydrocortisone co-treated with EGF protein co-treated with FGF9 protein] results in decreased expression of ESRG mRNA (PMID 34480604)
- [4-(2-(5,6,7,8-tetrahydro-5,5,8,8-tetramethyl-2-naphthalenyl)-1-propenyl)benzoic acid co-treated with Chir 99021 co-treated with 3-(4-pyridyl)-1H-indole co-treated with Hydrocortisone co-treated with EGF protein co-treated with FGF9 protein] results in decreased expression of FGB mRNA (PMID 34480604)
- [4-(2-(5,6,7,8-tetrahydro-5,5,8,8-tetramethyl-2-naphthalenyl)-1-propenyl)benzoic acid co-treated with Chir 99021 co-treated with 3-(4-pyridyl)-1H-indole co-treated with Hydrocortisone co-treated with EGF protein co-treated with FGF9 protein] results in decreased expression of FLT1 mRNA (PMID 34480604)
- [4-(2-(5,6,7,8-tetrahydro-5,5,8,8-tetramethyl-2-naphthalenyl)-1-propenyl)benzoic acid co-treated with Chir 99021 co-treated with 3-(4-pyridyl)-1H-indole co-treated with Hydrocortisone co-treated with EGF protein co-treated with FGF9 protein] results in decreased expression of FOXD3 mRNA (PMID 34480604)
- [4-(2-(5,6,7,8-tetrahydro-5,5,8,8-tetramethyl-2-naphthalenyl)-1-propenyl)benzoic acid co-treated with Chir 99021 co-treated with 3-(4-pyridyl)-1H-indole co-treated with Hydrocortisone co-treated with EGF protein co-treated with FGF9 protein] results in decreased expression of FOXG1 mRNA (PMID 34480604)
- [4-(2-(5,6,7,8-tetrahydro-5,5,8,8-tetramethyl-2-naphthalenyl)-1-propenyl)benzoic acid co-treated with Chir 99021 co-treated with 3-(4-pyridyl)-1H-indole co-treated with Hydrocortisone co-treated with EGF protein co-treated with FGF9 protein] results in decreased expression of GCLC mRNA (PMID 34480604)
- [4-(2-(5,6,7,8-tetrahydro-5,5,8,8-tetramethyl-2-naphthalenyl)-1-propenyl)benzoic acid co-treated with Chir 99021 co-treated with 3-(4-pyridyl)-1H-indole co-treated with Hydrocortisone co-treated with EGF protein co-treated with FGF9 protein] results in decreased expression of GPX2 mRNA (PMID 34480604)
- [4-(2-(5,6,7,8-tetrahydro-5,5,8,8-tetramethyl-2-naphthalenyl)-1-propenyl)benzoic acid co-treated with Chir 99021 co-treated with 3-(4-pyridyl)-1H-indole co-treated with Hydrocortisone co-treated with EGF protein co-treated with FGF9 protein] results in decreased expression of GSTA1 mRNA (PMID 34480604)
- [4-(2-(5,6,7,8-tetrahydro-5,5,8,8-tetramethyl-2-naphthalenyl)-1-propenyl)benzoic acid co-treated with Chir 99021 co-treated with 3-(4-pyridyl)-1H-indole co-treated with Hydrocortisone co-treated with EGF protein co-treated with FGF9 protein] results in decreased expression of GSTA2 mRNA (PMID 34480604)
- [4-(2-(5,6,7,8-tetrahydro-5,5,8,8-tetramethyl-2-naphthalenyl)-1-propenyl)benzoic acid co-treated with Chir 99021 co-treated with 3-(4-pyridyl)-1H-indole co-treated with Hydrocortisone co-treated with EGF protein co-treated with FGF9 protein] results in decreased expression of GSTP1 mRNA (PMID 34480604)
- [4-(2-(5,6,7,8-tetrahydro-5,5,8,8-tetramethyl-2-naphthalenyl)-1-propenyl)benzoic acid co-treated with Chir 99021 co-treated with 3-(4-pyridyl)-1H-indole co-treated with Hydrocortisone co-treated with EGF protein co-treated with FGF9 protein] results in decreased expression of H2BC14 mRNA (PMID 34480604)
- [4-(2-(5,6,7,8-tetrahydro-5,5,8,8-tetramethyl-2-naphthalenyl)-1-propenyl)benzoic acid co-treated with Chir 99021 co-treated with 3-(4-pyridyl)-1H-indole co-treated with Hydrocortisone co-treated with EGF protein co-treated with FGF9 protein] results in decreased expression of HES5 mRNA (PMID 34480604)
- [4-(2-(5,6,7,8-tetrahydro-5,5,8,8-tetramethyl-2-naphthalenyl)-1-propenyl)benzoic acid co-treated with Chir 99021 co-treated with 3-(4-pyridyl)-1H-indole co-treated with Hydrocortisone co-treated with EGF protein co-treated with FGF9 protein] results in decreased expression of HMOX1 mRNA (PMID 34480604)
- [4-(2-(5,6,7,8-tetrahydro-5,5,8,8-tetramethyl-2-naphthalenyl)-1-propenyl)benzoic acid co-treated with Chir 99021 co-treated with 3-(4-pyridyl)-1H-indole co-treated with Hydrocortisone co-treated with EGF protein co-treated with FGF9 protein] results in decreased expression of LCK mRNA (PMID 34480604)
- [4-(2-(5,6,7,8-tetrahydro-5,5,8,8-tetramethyl-2-naphthalenyl)-1-propenyl)benzoic acid co-treated with Chir 99021 co-treated with 3-(4-pyridyl)-1H-indole co-treated with Hydrocortisone co-treated with EGF protein co-treated with FGF9 protein] results in decreased expression of MAFG mRNA (PMID 34480604)
- [4-(2-(5,6,7,8-tetrahydro-5,5,8,8-tetramethyl-2-naphthalenyl)-1-propenyl)benzoic acid co-treated with Chir 99021 co-treated with 3-(4-pyridyl)-1H-indole co-treated with Hydrocortisone co-treated with EGF protein co-treated with FGF9 protein] results in decreased expression of MMP1 mRNA (PMID 34480604)
- [4-(2-(5,6,7,8-tetrahydro-5,5,8,8-tetramethyl-2-naphthalenyl)-1-propenyl)benzoic acid co-treated with Chir 99021 co-treated with 3-(4-pyridyl)-1H-indole co-treated with Hydrocortisone co-treated with EGF protein co-treated with FGF9 protein] results in decreased expression of MYL4 mRNA (PMID 34480604)
- [4-(2-(5,6,7,8-tetrahydro-5,5,8,8-tetramethyl-2-naphthalenyl)-1-propenyl)benzoic acid co-treated with Chir 99021 co-treated with 3-(4-pyridyl)-1H-indole co-treated with Hydrocortisone co-treated with EGF protein co-treated with FGF9 protein] results in decreased expression of NQO1 mRNA (PMID 34480604)
- [4-(2-(5,6,7,8-tetrahydro-5,5,8,8-tetramethyl-2-naphthalenyl)-1-propenyl)benzoic acid co-treated with Chir 99021 co-treated with 3-(4-pyridyl)-1H-indole co-treated with Hydrocortisone co-treated with EGF protein co-treated with FGF9 protein] results in decreased expression of PLN mRNA (PMID 34480604)
- [4-(2-(5,6,7,8-tetrahydro-5,5,8,8-tetramethyl-2-naphthalenyl)-1-propenyl)benzoic acid co-treated with Chir 99021 co-treated with 3-(4-pyridyl)-1H-indole co-treated with Hydrocortisone co-treated with EGF protein co-treated with FGF9 protein] results in decreased expression of POU5F1 mRNA (PMID 34480604)
- [4-(2-(5,6,7,8-tetrahydro-5,5,8,8-tetramethyl-2-naphthalenyl)-1-propenyl)benzoic acid co-treated with Chir 99021 co-treated with 3-(4-pyridyl)-1H-indole co-treated with Hydrocortisone co-treated with EGF protein co-treated with FGF9 protein] results in decreased expression of SCARB1 mRNA (PMID 34480604)
- [4-(2-(5,6,7,8-tetrahydro-5,5,8,8-tetramethyl-2-naphthalenyl)-1-propenyl)benzoic acid co-treated with Chir 99021 co-treated with 3-(4-pyridyl)-1H-indole co-treated with Hydrocortisone co-treated with EGF protein co-treated with FGF9 protein] results in decreased expression of SERPINA1 mRNA (PMID 34480604)
- [4-(2-(5,6,7,8-tetrahydro-5,5,8,8-tetramethyl-2-naphthalenyl)-1-propenyl)benzoic acid co-treated with Chir 99021 co-treated with 3-(4-pyridyl)-1H-indole co-treated with Hydrocortisone co-treated with EGF protein co-treated with FGF9 protein] results in decreased expression of SFRP2 mRNA (PMID 34480604)
- [4-(2-(5,6,7,8-tetrahydro-5,5,8,8-tetramethyl-2-naphthalenyl)-1-propenyl)benzoic acid co-treated with Chir 99021 co-treated with 3-(4-pyridyl)-1H-indole co-treated with Hydrocortisone co-treated with EGF protein co-treated with FGF9 protein] results in decreased expression of SOX1 mRNA (PMID 34480604)
- [4-(2-(5,6,7,8-tetrahydro-5,5,8,8-tetramethyl-2-naphthalenyl)-1-propenyl)benzoic acid co-treated with Chir 99021 co-treated with 3-(4-pyridyl)-1H-indole co-treated with Hydrocortisone co-treated with EGF protein co-treated with FGF9 protein] results in decreased expression of SOX2 mRNA (PMID 34480604)
